IL8: innate immunity interactions
Curated in InnateDB. Organism: Homo sapiens.

- BCL3 physically associates with IL8 promoter (physical association; IL8 DNA). chromatin immunoprecipitation assay, lymphocyte, T-lymphocyte cell line, PMID 25089799
- BRD4 physically associates with IL8 promoter (physical association; IL8 DNA). chromatin immunoprecipitation assay, epithelial cell, bronchial epithelial cell line, PMID 24761865
- KLF6 physically associates with IL8 promoter (physical association; IL8 DNA). chromatin immunoprecipitation assay, epithelial cell, colorectal cancer cell line, PMID 24634218
- RELA physically associates with IL8 promoter (physical association; IL8 DNA). chromatin immunoprecipitation assay, epithelial cell, bronchial epithelial cell line, PMID 24761865
- RELA physically associates with IL8 promoter (physical association; IL8 DNA). chromatin immunoprecipitation assay, epithelial cell, colorectal cancer cell line, PMID 24634218
- RELA physically associates with IL8 promoter (physical association; IL8 DNA). chromatin immunoprecipitation assay, epithelial cell, intestinal epithelium, PMID 24129565
- RELA physically associates with IL8 promoter (physical association; IL8 DNA). chromatin immunoprecipitation assay, smooth muscle cell, aorta smooth muscle cell line, PMID 15531761